MNXR169109: reaction in the MetaNetX namespace

Reaction: (9Z)-octadecenoate (MNXM1364393) + H(+) (MNXM1) + (9Z-octadecenoyl)-glycerol (MNXM62427) = di-(9Z)-octadecenoylglycerol (MNXM728561) + H2O (WATER)
Mass and charge balanced.
Compounds:
- (9Z)-octadecenoate (MNXM1364393; chebi:30823), C18H33O2, charge -1, SMILES CCCCCCCC/C=C\CCCCCCCC(=O)[O-]
- H(+) (MNXM1; mnx:PROTON), H, charge 1, SMILES [H+]
- (9Z-octadecenoyl)-glycerol (MNXM62427; chebi:75937), C3H6O3*2, charge 0, SMILES [*]OCC(CO)O[*]
- di-(9Z)-octadecenoylglycerol (MNXM728561; chebi:75945), C21H38O4*2, charge 0, SMILES [*]OCC(COC(=O)CCCCCCC/C=C\CCCCCCCC)O[*]
- H2O (WATER; mnx:WATER), H2O, charge 0, SMILES [H]O[H]

The same reaction in each source database:
- Rhea 47868: di-(9Z)-octadecenoylglycerol + H2O = (9Z-octadecenoyl)-glycerol + (9Z)-octadecenoate + H(+)
